Pathway figure: Acarbose and validamycin synthesis pathway
Paper: Antagonistic Activity of Streptomyces alfalfae 11F against Fusarium Wilt of Watermelon and Transcriptome Analysis Provides Insights into the Synthesis of Phenazine-1-Carboxamide. Dan Dong, et al. Plants (Basel). 2023 Nov;12(22). PMC10675820, F8

Caption: Schematic diagram of the acarbose and validamycin synthesis pathway. Red represents upregulated differential genes and violet represents downregulated differential genes
